Possible Homo sapiens genes, matched automatically to the figure's text: IFNG, ABCA1, APOC1, GRN, APOE, CD33, FCER1G, MAF, TREM1, TREM2, LGALS9, HAVCR2, LILRB2, INPP5D, SYK, SMAD2, SMAD4

Caption: a, Several AD risk genes modulate the immune suppression mediated by myeloid-derived suppressor cells (MDSCs) that is observed in cancer biology. Several of these genes were reported to promote myeloid cell transition to MDSCs197,201,207,213,215,217,218,221,222,234,263,264,283,347–349, while others were associated with inhibition of MDSCs191,193,283. In addition, several cytokines that are altered in AD can modify MDSCs: interferon-γ (IFN-γ) reduces MDSCs193, while interleukin-34 (IL-34) increases CD163-expressing MDSCs195. The downstream effects of AD risk genes in MDSCs include checkpoint upregulation (programmed cell death protein 1 (PD-1) or TIM3 (also known as HAVCR2)) in MDSCs, neutrophils or dendritic cells (DC)191,199,207,221,264,348,350, metabolic alterations (such as reduced glucose metabolism, which has been linked with increased formation of regulatory T cells (Tregs)137,151,154,213,223, and increased immunosuppressive cytokine secretions (including interleukin-10 (IL-10) or transforming growth factor-β (TGF-β)) in MDSCs, which can prevent T cell activation207,214,218,351. b, Elevated levels of programmed cell death protein 1 (PD-1) and cytotoxic T-lymphocyte protein 4 (CTLA-4) in aging and AD drive T cell exhaustion225; Antibody-mediated blockade of PD-1 or its ligand, PD-L1 (not shown), restored IFNγ-driven Aβ clearance by monocyte-derived macrophages in 5xFAD mice and promoted T cells to convert into active effector T cells57. Follow-up studies however reported opposite effects of targeting PD-1 in AD mice226 and/or no changes in monocyte recruitment to the CNS or improvement of Aβ-plaque pathology227,228. c, CD33 variants linked to AD risk impair Aβ clearance; The CD33M long isotype deletion increases pathology and impairs cognition, while the CD33m short isoform enhances Aβ compaction243,244. Using liposomes or antibodies to target CD33 offer therapeutic potential by removing the blocking of INPP5D (downstream of CD33) on the TREM2 pathway and thereby promoting Aβ degradation245. d, Expression of TIM3, which signals via TGFβ, on mature microglia inhibits Aβ clearance, positioning TIM3 as a promising target for microglial activation in AD53
Paper: Immune dysfunction in Alzheimer disease. Oleg Butovsky, et al. Nat Rev Neurosci. 2026 Mar;27(3). PMC13010386, F4
Pathway figure: Immune checkpoints in Alzheimer disease (AD)
